Organism: Pseudomonas aeruginosa PAO1
Location: Cytoplasm
General function: Involved in nucleotide binding
Specific function: Catalyzes the attachment of tyrosine to tRNA(Tyr) in a two-step reaction:tyrosine is first activated by ATP to form Tyr- AMP and then transferred to the acceptor end of tRNA(Tyr)

Reactions
a tRNAtyr + L-tyrosine + ATP + H+ => an L-tyrosyl-[tRNAtyr] + AMP + diphosphate

Metabolites
Adenosine monophosphate; Adenosine triphosphate; Hydrogen ion; L-Tyrosine; L-Tyrosyl-tRNA(Tyr); Pyrophosphate; tRNA(Tyr)

Gene Ontology
Component: cell part; cytoplasm; intracellular part
Function: adenyl nucleotide binding; adenyl ribonucleotide binding; aminoacyl-tRNA ligase activity; ATP binding; binding; catalytic activity; ligase activity; ligase activity, forming aminoacyl-tRNA and related compounds; ligase activity, forming carbon-oxygen bonds; nucleic acid binding; nucleoside binding; nucleotide binding; purine nucleoside binding; RNA binding; tyrosine-tRNA ligase activity
Process: biosynthetic process; cellular macromolecule biosynthetic process; cellular macromolecule metabolic process; macromolecule biosynthetic process; macromolecule metabolic process; metabolic process; ncRNA metabolic process; RNA metabolic process; translation; tRNA aminoacylation; tRNA aminoacylation for protein translation; tRNA metabolic process; tyrosyl-tRNA aminoacylation

Protein: Tyrosyl-tRNA synthetase (tyrS, PA4138); also called Tyrosine--tRNA ligase, TyrRS